MetaCyc pathway: trichloroethene degradation

13 reactions in ModelSEED biochemistry, ordered through shared intermediates.

1. rxn25395 | RXN-9149.c | 2 H2O + TCE => 5 H+ + Trichloroacetate
2. rxn16019 | R09157 | 2 H2O + Trichloroacetate => 4 H+ + 3 Cl- + Oxalate | EC 3.8.1.-
3. rxn25396 | RXN-9151.c | NADPH + O2 + TCE => NADP + H+ + Cl- + Dichloroacetate | EC 1.21.21.-
4. rxn25397 | RXN-9152.c | Dichloroacetate => Oxalate
5. rxn25398 | RXN-9153.c | H2O + TCE <=> Trichloroethanol
6. rxn04910 | Trichloroethanol, NADPH:oxygen oxidoreductase (RH-hydroxylating or -epoxidizing) | NADPH + O2 + Trichloroethanol => H2O + NADP + 2 H+ + Trichloroacetate | EC 1.14.14.1
7. rxn44874 | unnamed reaction | 2 NADPH + O2 + Trichloroacetate => 2 NADP + 2 H+ + 3 Cl- + Oxalate
8. rxn43153 | unnamed reaction | 2 NADPH + O2 + 2 H+ + TCE => H2O + 2 NADP + Trichloroethanol
9. rxn25399 | RXN-9154.c | Trichloroethanol + UDP-GLUCOSE <=> UDP + H+ + trichloroethanol glucoside | dG'0 -3.6 +/- 0.5 kcal/mol (eQuilibrator)
10. rxn37407 | RXN-9154.c.metaexp.CPD-12575 | UDP-glucose + Trichloroethanol <=> UDP + H+ + trichloroethanol glucoside | dG'0 -3.0 +/- 0.6 kcal/mol (eQuilibrator)
11. rxn47103 | unnamed reaction | O2 + TCE => H+ + Trichloroacetate
12. rxn41313 | unnamed reaction | NADPH + O2 + Dichloroacetate => NADP + 2 H+ + 2 Cl- + Oxalate
13. rxn42342 | unnamed reaction | O2 + Trichloroethanol => H2O + H+ + Trichloroacetate

Classes: Chlorinated Compound Degradation; Degradation/Utilization/Assimilation